Organism: Ascaris suum (Pig roundworm) (Ascaris lumbricoides)

Member: Cytochrome c oxidase subunit 1, gene COI, UniProt P24881, EC 7.1.1.9
  4 Fe(II)-[cytochrome c] + O2 + 8 H(+)(in) => 4 Fe(III)-[cytochrome c] + 2 H2O + 4 H(+)(out) [RHEA:11436]
  Cofactors: heme, Cu cation
  Location: Mitochondrion inner membrane; Multi-pass membrane protein
  Function: Component of the cytochrome c oxidase, the last enzyme in the mitochondrial electron transport chain which drives oxidative phosphorylation. The respiratory chain contains 3 multisubunit complexes succinate dehydrogenase (complex II, CII), ubiquinol-cytochrome c oxidoreductase (cytochrome b-c1 complex, complex III, CIII) and cytochrome c oxidase (complex IV, CIV), that cooperate to transfer electrons derived from NADH and succinate to molecular oxygen, creating an electrochemical gradient over the inner membrane that drives transmembrane transport and the ATP synthase. Cytochrome c oxidase is the component of the respiratory chain that catalyzes the reduction of oxygen to water. Electrons originating from reduced cytochrome c in the intermembrane space (IMS) are transferred via the dinuclear copper A center (CU(A)) of subunit 2 and heme A of subunit 1 to the active site in subunit 1, a binuclear center (BNC) formed by heme A3 and copper B (CU(B)). The BNC reduces molecular oxygen to 2 water molecules using 4 electrons from cytochrome c in the IMS and 4 protons from the mitochondrial matrix.
  Evidence for the pathway: by similarity

Pathway: oxidative phosphorylation (energy metabolism) in Ascaris suum (Pig roundworm) (Ascaris lumbricoides).
